Functional roles, each with the reactions it catalyses.

Adenine phosphoribosyltransferase (EC 2.4.2.7)
  PPi + AMP <=> PRPP + Adenine (rxn00139)
GTP pyrophosphokinase (EC 2.7.6.5), (p)ppGpp synthetase I
  ATP + GTP <=> AMP + Guanosine 5'-triphosphate,3'-diphosphate (rxn00303)
GTP pyrophosphokinase (EC 2.7.6.5), (p)ppGpp synthetase II
  ATP + GTP <=> AMP + Guanosine 5'-triphosphate,3'-diphosphate (rxn00303)
Guanosine-5'-triphosphate,3'-diphosphate pyrophosphatase (EC 3.6.1.40)
  H2O + Guanosine 5'-triphosphate,3'-diphosphate => Phosphate + H+ + Guanosine 3',5'-bis(diphosphate) (rxn02449)
Guanosine-3',5'-bis(diphosphate) 3'-pyrophosphohydrolase (EC 3.1.7.2)
  H2O + Guanosine 3',5'-bis(diphosphate) => PPi + GDP + H+ (rxn00242)
Histidyl-tRNA synthetase (EC 6.1.1.21)
  (nothing) <=> Protein biosynthesis (rxn13782)

Name of this SEED subsystem: Stringent Response, (p)ppGpp metabolism
Class: Regulation and Cell signaling